MNXR194048: reaction in the MetaNetX namespace

Reaction: H(+) + 7,12-dioxo-lithocholate + NADPH = NADP(+) + 3alpha,7alpha-dihydroxy-12-oxo-5beta-cholanate
Mass and charge balanced.
Compounds:
- H(+) (MNXM1; mnx:PROTON), H, charge 1, SMILES [H+]
- 7,12-dioxo-lithocholate (MNXM484591; chebi:137789), C24H35O5, charge -1, SMILES C[C@H](CCC(=O)[O-])[C@H]1CC[C@H]2[C@@H]3C(=O)C[C@@H]4C[C@H](O)CC[C@]4(C)[C@H]3CC(=O)[C@]12C
- NADPH (MNXM738702; chebi:57783), C21H26N7O17P3, charge -4, SMILES NC(=O)C1=CN([C@@H]2O[C@H](COP(=O)([O-])OP(=O)([O-])OC[C@H]3O[C@@H](N4C=NC5=C4N=CN=C5N)[C@H](OP(=O)([O-])[O-])[C@@H]3O)[C@@H](O)[C@H]2O)C=CC1
- NADP(+) (MNXM5; chebi:58349), C21H25N7O17P3, charge -3, SMILES NC(=O)C1=CC=C[N+]([C@@H]2O[C@H](COP(=O)([O-])OP(=O)([O-])OC[C@H]3O[C@@H](N4C=NC5=C4N=CN=C5N)[C@H](OP(=O)([O-])[O-])[C@@H]3O)[C@@H](O)[C@H]2O)=C1
- 3alpha,7alpha-dihydroxy-12-oxo-5beta-cholanate (MNXM732607; chebi:11901), C24H37O5, charge -1, SMILES C[C@H](CCC(=O)[O-])[C@H]1CC[C@H]2[C@@H]3[C@H](O)C[C@@H]4C[C@H](O)CC[C@]4(C)[C@H]3CC(=O)[C@]12C

The same reaction in each source database:
- Rhea 53840: 3alpha,7alpha-dihydroxy-12-oxo-5beta-cholanate + NADP(+) = 7,12-dioxo-lithocholate + NADPH + H(+)
